MNXR114096: ATP:(R)-3-phosphomevalonate 5-phosphotransferase

Reaction: (R)-3,5-bisphosphomevalonate (MNXM12266) + H(+) (MNXM1) + ADP (MNXM40333) = (R)-3-phosphomevalonate (MNXM145717) + ATP (MNXM3)
Mass and charge balanced.
EC numbers: 2.7.1.186 (mevalonate-3-phosphate 5-kinase)

The same reaction in each source database:
- KEGG R10780 (ATP:(R)-3-phosphomevalonate 5-phosphotransferase): (R)-Mevalonate 3-phosphate + ATP <=> (R)-Mevalonate 3,5-bisphosphate + ADP
- MetaCyc RXN-15648 ((R)-mevalonate 3-phosphate 5-hosphotransferase): (R)-mevalonate 3-phosphate + ATP => (R)-3,5-bisphosphomevalonate + ADP + H+
- Rhea 42888: (R)-3-phosphomevalonate + ATP = (R)-3,5-bisphosphomevalonate + ADP + H(+)
- ModelSEED rxn42732 ((R)-mevalonate 3-phosphate 5-hosphotransferase): ATP + (R)-mevalonate 3-phosphate = ADP + H+ + 3,5-diphosphomevalonate
